Histidine metabolism
KEGG network variation map nt06037, Homo sapiens
Category: Pathway view; Amino acid metabolism

[Members]
* Histidine degradation (N01727): His -- HAL >> UROC1 >> AMDHD1 >> FTCD -> Glu
* Histamine biosynthesis (N01729): His -- HDC -> Histamine

[Cross-references]
* PATH: hsa00340
* MD: hsa_M00045
